MNXR186168: phosphatidylglycerol--prolipoprotein diacylglyceryl transferase

Reaction: an [L-cysteine desulfurase] (MNXM6308) + L-1-PHOSPHATIDYL-GLYCEROL (MNXM730280) = sn-glycerol 1-phosphate (MNXM727062) + a [prolipoprotein]-S-1,2-diacyl-sn-glyceryl-L-cysteine (MNXM744151)
Mass and charge balanced.
Compounds:
- an [L-cysteine desulfurase] (MNXM6308; metacycM:L-Cysteine-Desulfurases), C3H5NOS*2, charge 0, SMILES [*]N[C@@H](CS)C([*])=O
- L-1-PHOSPHATIDYL-GLYCEROL (MNXM730280; seedM:cpd27340), C8H12O10P*2, charge -1, SMILES [*]C(=O)OC[C@H](COP(=O)([O-])OC[C@@H](O)CO)OC([*])=O
- sn-glycerol 1-phosphate (MNXM727062; chebi:57685), C3H7O6P, charge -2, SMILES O=P([O-])([O-])OC[C@@H](O)CO
- a [prolipoprotein]-S-1,2-diacyl-sn-glyceryl-L-cysteine (MNXM744151; seedM:cpd34685), C8H10NO5S*4, charge 1, SMILES [*][NH2+][C@@H](CSC[C@@H](COC([*])=O)OC([*])=O)C([*])=O
EC numbers: 2.5.1.145 (phosphatidylglycerol--prolipoprotein diacylglyceryl transferase)

The same reaction in each source database:
- ModelSEED rxn45211: L-1-PHOSPHATIDYL-GLYCEROL + L-Cysteine-Desulfurases = H+ + DL-Glyceryl 1-phosphate + a [prolipoprotein]-S-1,2-diacyl-sn-glyceryl-L-cysteine
